Regulated operon: speE-speB
Species: Bacillus subtilis 168
Database: DBTBS 4.1

Genes
Genes Synonyms Direction Genome position Function COG ID
speE ywhF - 3848786..3849616 COG0421E
speB ywhG - 3847853..3848725 COG0010E

Operon evidence: Northern blot (1.8kb transcript for speE-speB) The readthrough terminator downstream of speE produces a 0.9kb transcript.
Reference: Presecan E, et al. (1997), Genbank Z80360, Sekowska A, et al. (1998)

Promoters

Binding factor Regulation Location Absolute position Binding seq.(cis-element) Experimental evidence
SigA Promoter -53:+12 3849689..3849753 CAGAACAGGACGCATCTTTACTTTTTCCCCGCCATCCTCTATACTTTTTCCTTAGGTGAAAATGA Sekowska A, et al. (1998): PE

Terminator

Terminator sequence Absolute position Position from stop codon Free energy [kcal/mol] Downstream of
GTAAACATCCAGACGATGTCTGGATGTTTTTTTATTCCCAG
     >>>>>>>>>   <<<<<<<<<
3847827..3847847
6..26
-15.1
speB
GTATGGCGCAGGAGCGAATCTTGCGCTTTTTTACAGGAAAG
     >>>>>>>>     <<<<<<<<
3848755..3848775
11..31
-15.2
speE
